Recon 2: Lysine metabolism
Organism: Homo sapiens
25 reactions and 32 genes.

1. glycine hydroxymethyltransferase, mitochondrial, EC 2.1.2.1
   H+ + 3-Hydroxy-N6,N6,N6-trimethyl-L-lysine => Glycine + 4-trimethylammoniobutanal  (mitochondrion)
   Genes: SHMT2
   Evidence: PMID 627563
   Note: MM-according to Hulse et. al (1978)

2. histone-lysine N-methyltransferase, nuclear, EC 2.1.1.43
   S-Adenosyl-L-methionine + Peptidyl-L-lysine => S-Adenosyl-L-homocysteine + Histone N6-methyl-L-lysine  (nucleus)
   Genes: (SETD7) or (KMT2C) or (SUV39H2) or (EHMT2) or (SETDB1) or (DOT1L) or (SETDB2) or (SUV39H1) or (EHMT2) or (EHMT1) or (KMT2C) or (KMT5A)
   Evidence: PMID 14765126
   Note: MM. siRNA knockdown in cell line - inhibited function; mainly function in heterochromatic regions

3. histone-lysine N-methyltransferase, nuclear, EC 2.1.1.43
   S-Adenosyl-L-methionine + Histone N6-methyl-L-lysine => S-Adenosyl-L-homocysteine + Protein N6,N6-dimethyl-L-lysine  (nucleus)
   Genes: (KMT5A) or (KMT2C) or (SETDB2) or (SETD7) or (SETDB1) or (DOT1L) or (EHMT2) or (SUV39H1) or (EHMT2) or (SUV39H2) or (KMT2C) or (EHMT1)
   Evidence: PMID 14765126
   Note: MM. siRNA knockdown in cell line - inhibited function; mainly function in heterochromatic regions

4. histone-lysine N-methyltransferase, nuclear, EC 2.1.1.43
   S-Adenosyl-L-methionine + Protein N6,N6-dimethyl-L-lysine => S-Adenosyl-L-homocysteine + Protein N6,N6,N6-trimethyl-L-lysine  (nucleus)
   Genes: (KMT5A) or (KMT2C) or (SETDB2) or (SETD7) or (SETDB1) or (DOT1L) or (EHMT2) or (SUV39H1) or (EHMT2) or (SUV39H2) or (KMT2C) or (EHMT1)
   Evidence: PMID 14765126
   Note: MM. siRNA knockdown in cell line - inhibited function; mainly function in heterochromatic regions

5. L-lysine oxidase, peroxisomal, EC 1.4.3.14
   O2 + H2O + L-lysinium(1+) => Hydrogen peroxide + Ammonium + 6-amino-2-oxohexanoic acid  (peroxisome)
   Evidence: PMID 10485319, 10772957, 6811962

6. PPD2CSPp
   6-amino-2-oxohexanoic acid => 1-piperideine-2-carboxylate + H2O  (peroxisome)
   Evidence: PMID 10485319, 10772957
   Note: spontaneous cyclization reaction  MM

7. delta1-piperideine-2-carboxylate reductase, perixosomal, EC 1.5.1.1, 1.5.1.21
   1-piperideine-2-carboxylate + H+ + NADH => L-pipecolic acid + NAD+  (peroxisome)
   Evidence: PMID 10485319, 10772957

8. L-pipecolate oxidase, peroxisomal, EC 1.5.3.7
   L-pipecolic acid + O2 => H+ + Hydrogen peroxide + 1-piperideine-6-carboxylate  (peroxisome)
   Genes: PIPOX
   Evidence: PMID 10772957

9. protein lysine peptidase (endoplasmic reticulum)
   H2O + Protein N6,N6,N6-trimethyl-L-lysine => peptide sans lysine + N6,N6,N6-Trimethyl-L-lysine  (endoplasmic reticulum)
   Genes: (SPCS3) and (SPCS1) and (SEC11C) and (SPCS2) and (SEC11A) Closed in the default model.

10. saccharopine dehydrogenase (NADP, L-lysine forming), mitochondrial, EC 1.5.1.8
   H+ + NADPH + 2-Oxoglutarate + L-lysinium(1+) => H2O + NADP+ + L-saccharopinate(1-)  (mitochondrion)
   Genes: AASS
   Evidence: PMID 10775527

11. saccharopine dehydrogenase (NAD, L-glutamate forming), mitochondrial, EC 1.5.1.10
   H2O + NADP+ + L-saccharopinate(1-) => H+ + NADPH + L-glutamate(1-) + L-allysine  (mitochondrion)
   Genes: AASS
   Evidence: PMID 10775527

12. L-aminoadipate-semialdehyde dehydrogenase (NADH), mitochondrial, EC 1.2.1.31
   H2O + NAD+ + L-allysine => 2 H+ + L-2-aminoadipate(1-) + NADH  (mitochondrion)
   Evidence: PMID 15865210
   Note: MM. Found under reaction synonym name: 2-aminoadipic 6-semialdehyde dehydrogenase; Evidence was from mouse with identification of good human ortholog for U26 in the mouse that catalyzes this reaction.  There was NOT evidence here specific to mitochondria, though.  (Nathan Price)

13. L-2-Aminoadipate:2-oxoglutarate aminotransferase Lysine biosynthesis / Lysine degradation EC:2.6.1.39
   2-Oxoglutarate + L-2-aminoadipate(1-) <=> 2-oxoadipate(2-) + L-glutamate(1-)  (mitochondrion)
   Genes: AADAT
   Evidence: PMID 8087205

14. 2-Oxoadipate:lipoamde 2-oxidoreductase(decarboxylating and acceptor-succinylating) (mitochondria), EC 2.3.1.61
   2-oxoadipate(2-) + CoA + NAD+ => CO2 + glutaryl-CoA(5-) + NADH  (mitochondrion)
   Genes: (OGDH) and (DLD and PDHX) and (DLST) or (OGDH) and (DLD and PDHX) and (DLST)

15. N6-(L-1,3-Dicarboxypropyl)-L-lysine:NAD+ oxidoreductase; N6-(L-1,3-Dicarboxypropyl)-L-lysine:NAD+ oxidoreductase (L-glutamate-forming) Lysine degradation EC:1.5.1.9
   H2O + NAD+ + L-saccharopinate(1-) <=> H+ + NADH + L-glutamate(1-) + L-allysine  (mitochondrion)
   Genes: AASS
   Evidence: PMID 235294, 4774398

16. Virtual reaction/potential definition, EC 3.5.4.15
   L-lysinium(1+) => Procollagen L-lysine  (cytosol)
   Evidence: PMID 10348987, 14725335 Closed in the default model.

17. Procollagen-lysine 1, 2-oxoglutarate 5-dioxygenase, EC 1.14.11.4
   O2 + 2-Oxoglutarate + Procollagen L-lysine => CO2 + Succinate + erythro-5-hydroxy-L-lysinium(1+)  (cytosol)
   Genes: (PLOD2) or (PLOD1) or (PLOD3) or (PLOD2)
   Note: MM  unbalanced reaction Closed in the default model.

18. RE1254, EC 1.14.17.1
   H2O + H+ + 1-piperideine-6-carboxylate <=> L-allysine  (cytosol)
   Evidence: PMID 3443096, 7759508, 9763470

19. L-2-Aminoadipate-6-semialdehyde:NAD+ 6-oxidoreductase Lysine degradation EC:1.2.1.31
   H2O + NAD+ + L-allysine => 2 H+ + L-2-aminoadipate(1-) + NADH  (cytosol)
   Genes: ALDH7A1
   Evidence: PMID 2160277

20. L-2-aminoadipate shuttle (cytosol/mitochondria)
   L-2-aminoadipate(1-) [cytosol] + 2-Oxoglutarate [mitochondrion] => L-2-aminoadipate(1-) [mitochondrion] + 2-Oxoglutarate [cytosol]
   Genes: SLC25A21
   Evidence: PMID 11083877
   Note: SAB PMID 11083877

21. 2-aminoadipate transaminase, irreversible, EC 2.6.1.39
   L-2-aminoadipate(1-) + 2-Oxoglutarate <=> 2-oxoadipate(2-) + L-glutamate(1-)  (cytosol)
   Genes: (AADAT) or (AADAT)
   Evidence: PMID 12126930

22. 4-Trimethylammoniobutanoate,2-oxoglutarate:oxygen oxidoreductase (3-hydroxylating), EC 1.14.11.1
   O2 + 2-Oxoglutarate + 4-(trimethylammonio)butanoate => CO2 + L-Carnitine + Succinate  (cytosol)
   Genes: BBOX1
   Evidence: PMID 9753662

23. trimethyllysine dioxygenase, EC 1.14.11.8
   O2 + 2-Oxoglutarate + N6,N6,N6-Trimethyl-L-lysine => CO2 + Succinate + 3-Hydroxy-N6,N6,N6-trimethyl-L-lysine  (cytosol)
   Genes: TMLHE
   Evidence: PMID 11431483, 11802770, 627563

24. glycine hydroxymethyltransferase, EC 2.1.2.1
   H+ + 3-Hydroxy-N6,N6,N6-trimethyl-L-lysine => Glycine + 4-trimethylammoniobutanal  (cytosol)
   Genes: (SHMT1) or (SHMT1)
   Evidence: PMID 627563
   Note: MM-accoding to Hulse et. al (1978)

25. 4-trimethylaminobutyraldehyde dehydrogenase, EC 1.2.1.47
   H2O + NAD+ + 4-trimethylammoniobutanal => 2 H+ + NADH + 4-(trimethylammonio)butanoate  (cytosol)
   Genes: ALDH9A1
   Evidence: PMID 10702312, 8645224, 8786138